A mathematical model (Homo sapiens)

Compartments: cyt (size 2) NCIT:C13226; nuc (size 1) NCIT:C13197

Species
- TGFb_TGFR1_surface [cyt]: symbol TGFb_R1_surface; initial 16.1097; UniProt P36897 TGFBR1; UniProt P01137 TGFB1; NCIT:C13376; GO:0070021
- TGFb_TGFR2_surface [cyt]: symbol TGFb_R2_surface; initial 6.94112; UniProt P01137 TGFB1; UniProt P37173 TGFBR2; GO:0070021; NCIT:C13376
- TGFb_TGFR1_endo [cyt]: symbol TGFb_R1_endo; initial 18.7631; UniProt P36897 TGFBR1; UniProt P01137 TGFB1; GO:0016197; GO:0070021
- TGFb_TGFR2_endo [cyt]: symbol TGFb_R2_endo; initial 28.0581; UniProt P01137 TGFB1; UniProt P37173 TGFBR2; GO:0016197; GO:0070021
- TGFb [cyt]: initial 25; UniProt P01137 TGFB1
- TGFb_In [cyt]: initial 0; UniProt P01137 TGFB1; GO:0016197
- Active_TGFR2 [cyt]: symbol Active_R2; initial 0; UniProt P37173 TGFBR2; NCIT:C45329
- Active_TGFb-TGFR1-TGFR2 [cyt]: symbol Active_Rec; initial 0; UniProt P01137 TGFB1; UniProt P36897 TGFBR1; UniProt P37173 TGFBR2; NCIT:C45329
- Active_TGFb-TGFR1-TGFR2_endo [cyt]: symbol Active_Rec_endo; initial 0; UniProt P01137 TGFB1; UniProt P36897 TGFBR1; UniProt P37173 TGFBR2; GO:0016197; NCIT:C45329
- Inactive_TGFb-TGFR1-TGFR2 [cyt]: symbol Inactive_Rec; initial 0; UniProt P36897 TGFBR1; UniProt P01137 TGFB1; UniProt P37173 TGFBR2; NCIT:C154407
- pSMAD2_c [cyt]: symbol pS2_c; initial 0; UniProt Q15796 SMAD2; PR:000037070; NCIT:C13226
- SMAD2_c [cyt]: symbol S2_c; initial 638.643; UniProt Q15796 SMAD2; NCIT:C13226
- SMAD4_c [cyt]: symbol S4_c; initial 460.476; UniProt Q13485 SMAD4; NCIT:C13226
- pSMAD2_pSMAD2_SMAD4_c [cyt]: symbol pS2_pS2_S4_c; initial 0; UniProt Q13485 SMAD4; UniProt Q15796 SMAD2; PR:000037070; NCIT:C13226
- pSMAD2_trimer_c [cyt]: symbol pS2_pS2_pS2_c; initial 0; UniProt Q15796 SMAD2; PR:000037070; NCIT:C13226; GO:0070206
- SMAD7_mRNA [cyt]: symbol Smad7mRNA; initial 0.0564201; UniProt O15105 SMAD7
- SMAD7 [cyt]: symbol S7; initial 12.0434; UniProt O15105 SMAD7
- SMAD7_mRNA1 [nuc]: symbol Smad7mRNA1; initial 0.367083; UniProt O15105 SMAD7
- pSMAD2_n [nuc]: symbol pS2_n; initial 0; UniProt Q15796 SMAD2; NCIT:C13197; PR:000037070
- pSMAD2_pSMAD2_SMAD4_n [nuc]: symbol pS2_pS2_S4_n; initial 0; UniProt Q13485 SMAD4; UniProt Q15796 SMAD2; NCIT:C13197; PR:000037070
- pSMAD2_trimer_n [nuc]: symbol pS2_pS2_pS2_n; initial 0; UniProt Q15796 SMAD2; NCIT:C13197; PR:000037070; GO:0070206
- SMAD2_n [nuc]: symbol S2_n; initial 237.399; UniProt Q15796 SMAD2; NCIT:C13197
- SMAD4_n [nuc]: symbol S4_n; initial 169.417; UniProt Q13485 SMAD4; NCIT:C13197

Reactions
1. reaction1: TGFb [cyt] => (nothing)
   modifier: TGFb_TGFR2_surface [cyt] (raises the rate)
   rate = cyt * Function_for_reaction1(TGFb, TGFb_R2_surface, k_medium, kf_R2_activation)
   NCIT:C20139
2. reaction2: TGFb_TGFR2_surface [cyt] => (nothing)
   modifier: TGFb [cyt] (raises the rate)
   rate = cyt * Function_for_reaction2(TGFb, TGFb_R2_surface, kf_R2_activation)
   GO:0001881
3. reaction3: (nothing) => Active_TGFR2 [cyt]
   modifiers: TGFb [cyt] (raises the rate), TGFb_TGFR2_surface [cyt] (raises the rate)
   rate = cyt * Function_for_reaction3(TGFb, TGFb_R2_surface, kf_R2_activation)
   NCIT:C40702
4. reaction4: Active_TGFR2 [cyt] => (nothing)
   rate = cyt * Function_for_reaction4(Active_R2, index_kb_R2, kf_R2_activation)
   GO:0032801
5. reaction5: (nothing) => TGFb_TGFR2_surface [cyt]
   modifier: Active_TGFR2 [cyt] (raises the rate)
   rate = cyt * Function_for_reaction5(Active_R2, index_kb_R2, kf_R2_activation)
   GO:0034394
6. reaction6: (nothing) => TGFb [cyt]
   modifier: Active_TGFR2 [cyt] (raises the rate)
   rate = cyt * Function_for_reaction6(Active_R2, index_kb_R2, k_medium, kf_R2_activation)
7. reaction7: TGFb_TGFR1_surface [cyt] + Active_TGFR2 [cyt] => Active_TGFb-TGFR1-TGFR2 [cyt]
   rate = cyt * kf_R1_activation * TGFb_R1_surface * Active_R2
   GO:0007181
8. reaction8: Active_TGFb-TGFR1-TGFR2 [cyt] => TGFb_TGFR1_surface [cyt] + Active_TGFR2 [cyt]
   rate = cyt * Function_for_reaction8(Active_Rec, index_kb_R1, kf_R1_activation)
9. reaction9: Active_TGFb-TGFR1-TGFR2_endo [cyt] => TGFb_TGFR1_endo [cyt] + TGFb_In [cyt]
   rate = cyt * kdeg_R2 * Active_Rec_endo
   GO:0001881
10. reaction10: Active_TGFb-TGFR1-TGFR2_endo [cyt] => TGFb_TGFR2_endo [cyt] + TGFb_In [cyt]
   rate = cyt * kdeg_R1 * Active_Rec_endo
   GO:0001881
11. reaction11: Active_TGFb-TGFR1-TGFR2_endo [cyt] => TGFb_TGFR1_endo [cyt] + TGFb_TGFR2_endo [cyt]
   rate = cyt * kin_deg_Ligand * Active_Rec_endo
   GO:0001881
12. reaction12: TGFb_TGFR1_endo [cyt] => (nothing)
   rate = cyt * kdeg_R1 * TGFb_R1_endo
13. reaction13: TGFb_TGFR2_endo [cyt] => (nothing)
   rate = cyt * kdeg_R2 * TGFb_R2_endo
14. reaction14: Active_TGFb-TGFR1-TGFR2 [cyt] + SMAD7 [cyt] => Inactive_TGFb-TGFR1-TGFR2 [cyt]
   rate = cyt * kf_Seq_S7_Rec * Active_Rec * S7
15. reaction15: Inactive_TGFb-TGFR1-TGFR2 [cyt] => Active_TGFb-TGFR1-TGFR2 [cyt] + SMAD7 [cyt]
   rate = cyt * Function_for_reaction15(Inactive_Rec, index_seq_kb, kf_Seq_S7_Rec)
   GO:0001881
16. reaction16: Inactive_TGFb-TGFR1-TGFR2 [cyt] => TGFb_TGFR1_surface [cyt] + TGFb_TGFR2_surface [cyt] + SMAD7 [cyt]
   rate = cyt * Function_for_reaction16(Inactive_Rec, index_induced_ligand_deg, kin_deg_Ligand)
   GO:0001881
17. reaction17: Inactive_TGFb-TGFR1-TGFR2 [cyt] => TGFb_TGFR1_surface [cyt] + TGFb_In [cyt] + SMAD7 [cyt]
   rate = cyt * Function_for_reaction17(Inactive_Rec, index_induced_R2_deg, kdeg_R2)
   GO:0001881
18. reaction18: TGFb_TGFR1_surface [cyt] => TGFb_TGFR1_endo [cyt]
   rate = cyt * k_in_1 * TGFb_R1_surface
   GO:0048227
19. reaction19: TGFb_TGFR2_surface [cyt] => TGFb_TGFR2_endo [cyt]
   rate = cyt * k_in_2 * TGFb_R2_surface
   GO:0048227
20. reaction20: TGFb_TGFR1_endo [cyt] => TGFb_TGFR1_surface [cyt]
   rate = cyt * Function_for_reaction20(TGFb_R1_endo, index_k_out_1_relative_speed, k_in_1)
   GO:1990126
21. reaction21: TGFb_TGFR2_endo [cyt] => TGFb_TGFR2_surface [cyt]
   rate = cyt * Function_for_reaction21(TGFb_R2_endo, index_k_out_2_relative_speed, k_in_2)
   GO:1990126
22. reaction22: Active_TGFb-TGFR1-TGFR2 [cyt] => Active_TGFb-TGFR1-TGFR2_endo [cyt]
   rate = cyt * Function_for_reaction22(Active_Rec, index_active_Rec_internalize, k_in_1)
   GO:0048227
23. reaction23: Active_TGFb-TGFR1-TGFR2_endo [cyt] => TGFb_TGFR1_endo [cyt] + TGFb_TGFR2_endo [cyt] + TGFb_In [cyt]
   rate = cyt * k_disso_Active_Rec * Active_Rec_endo
   GO:0001881
24. reaction24: TGFb_In [cyt] => (nothing)
   rate = cyt * kin_deg_Ligand * TGFb_In
25. reaction25: SMAD2_c [cyt] => pSMAD2_c [cyt]
   modifier: Active_TGFb-TGFR1-TGFR2_endo [cyt] (raises the rate)
   rate = cyt * Function_for_reaction25(Active_Rec_endo, S2_c, k_phosphorylation)
26. reaction26: 2 pSMAD2_c [cyt] + SMAD4_c [cyt] => pSMAD2_pSMAD2_SMAD4_c [cyt]
   rate = cyt * kf_trimmer * pS2_c^2 * S4_c
   GO:0070208
27. reaction27: pSMAD2_pSMAD2_SMAD4_c [cyt] => 2 pSMAD2_c [cyt] + SMAD4_c [cyt]
   rate = cyt * kb_trimmer * pS2_pS2_S4_c
28. reaction28: 2 pSMAD2_n [nuc] + SMAD4_n [nuc] => pSMAD2_pSMAD2_SMAD4_n [nuc]
   rate = nuc * kf_trimmer * pS2_n^2 * S4_n
   GO:0070208
29. reaction29: pSMAD2_pSMAD2_SMAD4_n [nuc] => 2 pSMAD2_n [nuc] + SMAD4_n [nuc]
   rate = nuc * kb_trimmer * pS2_pS2_S4_n
30. reaction30: 3 pSMAD2_c [cyt] => pSMAD2_trimer_c [cyt]
   rate = cyt * Function_for_reaction30_0(index_kf_homotrimer, kf_trimmer, pS2_c)
   GO:0070207
31. reaction31: 3 pSMAD2_n [nuc] => pSMAD2_trimer_n [nuc]
   rate = nuc * Function_for_reaction31_0(index_kf_homotrimer, kf_trimmer, pS2_n)
   GO:0070207
32. reaction32: pSMAD2_trimer_n [nuc] => 3 pSMAD2_n [nuc]
   rate = nuc * Function_for_reaction32(index_kb_homotrimer, kb_trimmer, pS2_pS2_pS2_n)
33. reaction33: pSMAD2_trimer_c [cyt] => 3 pSMAD2_c [cyt]
   rate = cyt * Function_for_reaction33(index_kb_homotrimer, kb_trimmer, pS2_pS2_pS2_c)
34. reaction34: SMAD2_c [cyt] => SMAD2_n [nuc]
   rate = Function_for_reaction34(S2_c, S2_import_to_nuc, cyt)
   GO:0006606
35. reaction35: SMAD2_n [nuc] => SMAD2_c [cyt]
   rate = Function_for_reaction35(S2_export_from_nuc, S2_n, nuc)
   GO:0006611
36. reaction36: SMAD4_c [cyt] => SMAD4_n [nuc]
   rate = Function_for_reaction36(S4_c, S4_import_to_nuc, cyt)
   GO:0006606
37. reaction37: SMAD4_n [nuc] => SMAD4_c [cyt]
   rate = Function_for_reaction37(S4_export_from_nuc, S4_n, nuc)
   GO:0006611
38. reaction38: pSMAD2_c [cyt] => pSMAD2_n [nuc]
   rate = Function_for_reaction38(S2_import_to_nuc, cyt, pS2_c)
   GO:0006606
39. reaction39: pSMAD2_n [nuc] => pSMAD2_c [cyt]
   rate = Function_for_reaction39(S2_export_from_nuc, nuc, pS2_n)
   GO:0006611
40. reaction40: pSMAD2_pSMAD2_SMAD4_c [cyt] => pSMAD2_pSMAD2_SMAD4_n [nuc]
   rate = Function_for_reaction40(Trimer_import_to_nuc, cyt, pS2_pS2_S4_c)
   GO:0006606
41. reaction41: pSMAD2_trimer_c [cyt] => pSMAD2_trimer_n [nuc]
   rate = Function_for_reaction41(Trimer_import_to_nuc, cyt, pS2_pS2_pS2_c)
   GO:0006606
42. reaction42: pSMAD2_n [nuc] => SMAD2_n [nuc]
   rate = nuc * k_Dephos * pS2_n
43. reaction43: pSMAD2_pSMAD2_SMAD4_n [nuc] => pSMAD2_n [nuc] + SMAD2_n [nuc] + SMAD4_n [nuc]
   rate = nuc * Function_for_reaction43(index_trimer_dephos, k_Dephos, pS2_pS2_S4_n)
44. reaction44: (nothing) => SMAD2_c [cyt]
   rate = cyt * Function_for_reaction44_0(S2_export_from_nuc, S2_import_to_nuc, S2_total, kdeg_S2)
45. reaction45: (nothing) => SMAD4_c [cyt]
   rate = cyt * Function_for_reaction45_0(S4_export_from_nuc, S4_import_to_nuc, S4_total, kdeg_S4)
46. reaction46: (nothing) => TGFb_TGFR1_surface [cyt]
   rate = cyt * Function_for_reaction46_0(R1_total, index_k_out_1_relative_speed, k_in_1, kdeg_R1)
47. reaction47: (nothing) => TGFb_TGFR2_surface [cyt]
   rate = cyt * Function_for_reaction47_0(R2_total, index_k_out_2_relative_speed, k_in_2, kdeg_R2)
48. reaction48: (nothing) => SMAD7_mRNA1 [nuc]
   modifier: pSMAD2_pSMAD2_SMAD4_n [nuc] (raises the rate)
   rate = nuc * Function_for_reaction50_2(K_mran, hill_fact1, k_induced_S7_production, mRNA_prod, pS2_pS2_S4_n)
   GO:0009299
49. reaction49: SMAD7_mRNA1 [nuc] => SMAD7_mRNA [cyt]
   rate = Function_for_reaction51(Smad7mRNA1, export_cytoplasm, nuc)
   GO:0006397
50. reaction50: (nothing) => SMAD7 [cyt]
   modifier: SMAD7_mRNA [cyt] (raises the rate)
   rate = cyt * Function_for_reaction52(Smad7mRNA, k_S7_protein)
   GO:0009299
51. reaction51: SMAD2_c [cyt] => (nothing)
   rate = cyt * kdeg_S2 * S2_c
52. reaction52: SMAD2_n [nuc] => (nothing)
   rate = nuc * kdeg_S2 * S2_n
53. reaction53: pSMAD2_n [nuc] => (nothing)
   rate = nuc * kdeg_S2 * pS2_n
54. reaction54: pSMAD2_c [cyt] => (nothing)
   rate = cyt * kdeg_S2 * pS2_c
55. reaction55: SMAD4_c [cyt] => (nothing)
   rate = cyt * kdeg_S4 * S4_c
56. reaction56: SMAD4_n [nuc] => (nothing)
   rate = nuc * kdeg_S4 * S4_n
57. reaction57: pSMAD2_pSMAD2_SMAD4_c [cyt] => pSMAD2_c [cyt] + SMAD4_c [cyt]
   rate = cyt * kdeg_S2 * pS2_pS2_S4_c
58. reaction58: pSMAD2_pSMAD2_SMAD4_c [cyt] => 2 pSMAD2_c [cyt]
   rate = cyt * kdeg_S4 * pS2_pS2_S4_c
59. reaction59: pSMAD2_trimer_c [cyt] => 2 pSMAD2_c [cyt]
   rate = cyt * kdeg_S2 * pS2_pS2_pS2_c
60. reaction60: pSMAD2_pSMAD2_SMAD4_n [nuc] => pSMAD2_n [nuc] + SMAD4_n [nuc]
   rate = nuc * kdeg_S2 * pS2_pS2_S4_n
61. reaction61: pSMAD2_pSMAD2_SMAD4_n [nuc] => 2 pSMAD2_n [nuc]
   rate = nuc * kdeg_S4 * pS2_pS2_S4_n
62. reaction62: pSMAD2_trimer_n [nuc] => 2 pSMAD2_n [nuc]
   rate = nuc * kdeg_S2 * pS2_pS2_pS2_n
63. reaction63: SMAD7_mRNA1 [nuc] => (nothing)
   rate = nuc * kmRNA1deg_S7 * Smad7mRNA1
64. reaction64: SMAD7_mRNA [cyt] => (nothing)
   rate = cyt * kmRNAdeg_S7 * Smad7mRNA
65. reaction65: SMAD7 [cyt] => (nothing)
   rate = cyt * kdeg_S7 * S7

Rules and equations
- NUC_CYT_SMAD2 = (2 * pS2_pS2_S4_n + S2_n + pS2_n + 3 * pS2_pS2_pS2_n) / (2 * pS2_pS2_S4_c + S2_c + pS2_c + 3 * pS2_pS2_pS2_c)

Functions
- Function_for_reaction6(Active_R2, index_kb_R2, k_medium, kf_R2_activation) = Active_R2 * index_kb_R2 * kf_R2_activation / k_medium
- Function_for_reaction37(S4_export_from_nuc, S4_n, nuc) = nuc * S4_n * S4_export_from_nuc
- Function_for_reaction40(Trimer_import_to_nuc, cyt, pS2_pS2_S4_c) = cyt * Trimer_import_to_nuc * pS2_pS2_S4_c
- Function_for_reaction50_2(K_mran, hill_fact1, k_induced_S7_production, mRNA_prod, pS2_pS2_S4_n) = mRNA_prod + k_induced_S7_production * pS2_pS2_S4_n^hill_fact1 / (K_mran^hill_fact1 + pS2_pS2_S4_n^hill_fact1)
- Function_for_reaction2(TGFb, TGFb_R2_surface, kf_R2_activation) = TGFb * TGFb_R2_surface * kf_R2_activation
- Function_for_reaction36(S4_c, S4_import_to_nuc, cyt) = cyt * S4_c * S4_import_to_nuc
- Function_for_reaction52(Smad7mRNA, k_S7_protein) = Smad7mRNA * k_S7_protein
- Function_for_reaction5(Active_R2, index_kb_R2, kf_R2_activation) = Active_R2 * index_kb_R2 * kf_R2_activation
- Function_for_reaction15(Inactive_Rec, index_seq_kb, kf_Seq_S7_Rec) = Inactive_Rec * index_seq_kb * kf_Seq_S7_Rec
- Function_for_reaction8(Active_Rec, index_kb_R1, kf_R1_activation) = Active_Rec * index_kb_R1 * kf_R1_activation
- Function_for_reaction32(index_kb_homotrimer, kb_trimmer, pS2_pS2_pS2_n) = index_kb_homotrimer * kb_trimmer * pS2_pS2_pS2_n
- Function_for_reaction34(S2_c, S2_import_to_nuc, cyt) = cyt * S2_c * S2_import_to_nuc
- Function_for_reaction21(TGFb_R2_endo, index_k_out_2_relative_speed, k_in_2) = TGFb_R2_endo * index_k_out_2_relative_speed * k_in_2
- Function_for_reaction20(TGFb_R1_endo, index_k_out_1_relative_speed, k_in_1) = TGFb_R1_endo * index_k_out_1_relative_speed * k_in_1
- Function_for_reaction51(Smad7mRNA1, export_cytoplasm, nuc) = nuc * Smad7mRNA1 * export_cytoplasm
- Function_for_reaction25(Active_Rec_endo, S2_c, k_phosphorylation) = Active_Rec_endo * S2_c * k_phosphorylation
- Function_for_reaction35(S2_export_from_nuc, S2_n, nuc) = nuc * S2_n * S2_export_from_nuc
- Function_for_reaction38(S2_import_to_nuc, cyt, pS2_c) = cyt * S2_import_to_nuc * pS2_c
- Function_for_reaction17(Inactive_Rec, index_induced_R2_deg, kdeg_R2) = Inactive_Rec * index_induced_R2_deg * kdeg_R2
- Function_for_reaction3(TGFb, TGFb_R2_surface, kf_R2_activation) = TGFb * TGFb_R2_surface * kf_R2_activation
- Function_for_reaction43(index_trimer_dephos, k_Dephos, pS2_pS2_S4_n) = index_trimer_dephos * k_Dephos * pS2_pS2_S4_n
- Function_for_reaction4(Active_R2, index_kb_R2, kf_R2_activation) = Active_R2 * index_kb_R2 * kf_R2_activation
- Function_for_reaction39(S2_export_from_nuc, nuc, pS2_n) = nuc * S2_export_from_nuc * pS2_n
- Function_for_reaction33(index_kb_homotrimer, kb_trimmer, pS2_pS2_pS2_c) = index_kb_homotrimer * kb_trimmer * pS2_pS2_pS2_c
- Function_for_reaction41(Trimer_import_to_nuc, cyt, pS2_pS2_pS2_c) = cyt * Trimer_import_to_nuc * pS2_pS2_pS2_c
- Function_for_reaction1(TGFb, TGFb_R2_surface, k_medium, kf_R2_activation) = TGFb * TGFb_R2_surface * kf_R2_activation / k_medium
- Function_for_reaction22(Active_Rec, index_active_Rec_internalize, k_in_1) = Active_Rec * index_active_Rec_internalize * k_in_1
- Function_for_reaction16(Inactive_Rec, index_induced_ligand_deg, kin_deg_Ligand) = Inactive_Rec * index_induced_ligand_deg * kin_deg_Ligand
- Function_for_reaction45_0(S4_export_from_nuc, S4_import_to_nuc, S4_total, kdeg_S4) = S4_total * (S4_import_to_nuc * kdeg_S4 + S4_export_from_nuc * kdeg_S4 + kdeg_S4^2) / (2 * S4_import_to_nuc + S4_export_from_nuc + kdeg_S4)
- Function_for_reaction46_0(R1_total, index_k_out_1_relative_speed, k_in_1, kdeg_R1) = R1_total * k_in_1 * kdeg_R1^2 / (k_in_1 * kdeg_R1 + kdeg_R1^2 + index_k_out_1_relative_speed * k_in_1 * kdeg_R1)
- Function_for_reaction47_0(R2_total, index_k_out_2_relative_speed, k_in_2, kdeg_R2) = R2_total * k_in_2 * kdeg_R2^2 / (k_in_2 * kdeg_R2 + kdeg_R2^2 + index_k_out_2_relative_speed * k_in_2 * kdeg_R2)
- Function_for_reaction31_0(index_kf_homotrimer, kf_trimmer, pS2_n) = index_kf_homotrimer * kf_trimmer * pS2_n^3
- Function_for_reaction44_0(S2_export_from_nuc, S2_import_to_nuc, S2_total, kdeg_S2) = S2_total * (S2_import_to_nuc * kdeg_S2 + S2_export_from_nuc * kdeg_S2 + kdeg_S2^2) / (2 * S2_import_to_nuc + S2_export_from_nuc + kdeg_S2)
- Function_for_reaction30_0(index_kf_homotrimer, kf_trimmer, pS2_c) = index_kf_homotrimer * kf_trimmer * pS2_c^3

Parameters
K_mran = 223.595; R1_total = 34.8728; R2_total = 34.9992; S2_export_from_nuc = 1.9987; S2_import_to_nuc = 0.371577; S2_total = 876.042; S4_export_from_nuc = 0.196811; S4_import_to_nuc = 0.0370885; S4_total = 629.893; Trimer_import_to_nuc = 0.144033; export_cytoplasm = 0.0304371; hill_fact1 = 3.98593
index_active_Rec_internalize = 0.537381; index_induced_R2_deg = 1.00038; index_induced_ligand_deg = 2.72107; index_k_out_1_relative_speed = 0.566652; index_k_out_2_relative_speed = 0.245785; index_kb_R1 = 1.6123; index_kb_R2 = 8.70468; index_kb_homotrimer = 0.0164056; index_kf_homotrimer = 4.48446; index_seq_kb = 0.000881183; index_trimer_dephos = 2.60999; k5 = 47
k_Dephos = 0.139418; k_S7_protein = 0.21827; k_disso_Active_Rec = 0.00103715; k_in_1 = 0.200921; k_in_2 = 0.625805; k_induced_S7_production = 4.99901; k_medium = 2018.93; k_phosphorylation = 0.0701274; kb_trimmer = 1.60762; kdeg_R1 = 0.0586555; kdeg_R2 = 0.00100039; kdeg_S2 = 0.000514148
kdeg_S4 = 0.00480203; kdeg_S7 = 0.00102254; kf_R1_activation = 4.98548; kf_R2_activation = 4.95555; kf_Seq_S7_Rec = 0.882167; kf_trimmer = 4.8143; kin_deg_Ligand = 0.720198; kmRNA1deg_S7 = 0.00521889; kmRNAdeg_S7 = 0.0990155; mRNA_prod = 0.0130887; TGFb_LIGAND_Dose = 25

Initial assignments
- TGFb_R1_surface = R1_total * kdeg_R1 * (kdeg_R1 + index_k_out_1_relative_speed * k_in_1) / (k_in_1 * kdeg_R1 + kdeg_R1^2 + index_k_out_1_relative_speed * k_in_1 * kdeg_R1)
- TGFb_R2_surface = R2_total * kdeg_R2 * (kdeg_R2 + index_k_out_2_relative_speed * k_in_2) / (k_in_2 * kdeg_R2 + kdeg_R2^2 + index_k_out_2_relative_speed * k_in_2 * kdeg_R2)
- TGFb_R1_endo = R1_total * k_in_1 * kdeg_R1 / (k_in_1 * kdeg_R1 + kdeg_R1^2 + index_k_out_1_relative_speed * k_in_1 * kdeg_R1)
- TGFb_R2_endo = R2_total * k_in_2 * kdeg_R2 / (k_in_2 * kdeg_R2 + kdeg_R2^2 + index_k_out_2_relative_speed * k_in_2 * kdeg_R2)
- TGFb = TGFb_LIGAND_Dose
- S2_c = S2_total * (S2_export_from_nuc + kdeg_S2) / (2 * S2_import_to_nuc + S2_export_from_nuc + kdeg_S2)
- S4_c = S4_total * (S4_export_from_nuc + kdeg_S4) / (2 * S4_import_to_nuc + S4_export_from_nuc + kdeg_S4)
- Smad7mRNA = export_cytoplasm * mRNA_prod / (2 * kmRNAdeg_S7 * (export_cytoplasm + kmRNA1deg_S7))
- S7 = export_cytoplasm * k_S7_protein * mRNA_prod / (2 * kdeg_S7 * kmRNAdeg_S7 * (export_cytoplasm + kmRNA1deg_S7))
- Smad7mRNA1 = mRNA_prod / (export_cytoplasm + kmRNA1deg_S7)
- S2_n = 2 * S2_total * S2_import_to_nuc / (2 * S2_import_to_nuc + S2_export_from_nuc + kdeg_S2)
- S4_n = 2 * S4_total * S4_import_to_nuc / (2 * S4_import_to_nuc + S4_export_from_nuc + kdeg_S4)

This is Strasen2018 - TGFb SMAD Signalling - Dose dependent dynamics upon TGFb stimulation (BioModels BIOMD0000000989).

Organism: Homo sapiens
Publication: PMID 29371237
Annotated as: GO:0038105, GO:0007179

This model simulates TGFb dose dependent kinetics of The SMADs. TGFb ligand dose applied are 1pM, 2.5pM, 5pM, 25pM, and 100pM as explained in the manuscript.